Organism: Homo sapiens

Receptors in cell-cell communication lists:
1. ACVR1B+BMPR1B+BMPR2: listed by OmniPath ligrecextra

Ligand: BMP15+GDF2